MNXR144396: cyanohydrin beta-glucosyltransferase

Reaction: UDP (MNXM1102128) + beta-Citronellyl beta-D-glucoside (MNXM167278) = UDP-alpha-D-glucose (MNXM1364019) + (R)-(+)-citronellol (MNXM1370708)
Not balanced or not checked.
EC numbers: 2.4.1.85 (cyanohydrin beta-glucosyltransferase)

The same reaction in each source database:
- SABIO-RK 13485: UDPglucose + beta-Citronellol = UDP + beta-Citronellyl beta-D-glucoside
